MetaCyc pathway: chlorophyll a biosynthesis II

6 reactions in ModelSEED biochemistry, ordered through shared intermediates.

1. rxn04159 | chlorophyllide-a:NADP+ oxidoreductase | NADPH + H+ + Divinyl chlorophyllide a <=> NADP + Chlorophyllide | EC 1.3.1.75
2. rxn24357 | RXN-7663.c | H+ + Geranylgeranyl diphosphate + Chlorophyllide <=> PPi + GG-chl a | EC 2.5.1.-
3. rxn24358 | RXN-7664.c | NADPH + H+ + GG-chl a <=> NADP + dihydroGG-chl a | EC 1.3.1.-
4. rxn24360 | RXN-7665.c | NADPH + H+ + dihydroGG-chl a <=> NADP + tetrahydroGG-chl a | EC 1.3.1.-
5. rxn24362 | RXN-7666.c | NADPH + 2 H+ + tetrahydroGG-chl a <=> NADP + Chlorophyll a | EC 1.3.1.-
6. rxn44224 | unnamed reaction | NADPH + H+ => NADP + Chlorophyllide | EC 1.3.1.75

Classes: Chlorophyll a Biosynthesis; Chlorophyll Biosynthesis; Porphyrin Compound Biosynthesis; Cofactor, Prosthetic Group, Electron Carrier, and Vitamin Biosynthesis